Curated chemical-gene interactions, Comparative Toxicogenomics Database
Organism: Homo sapiens

The compound affects the folding of protein:
- BAK1 (PMID 30647404)

The compound results in decreased expression of protein:
- BCL2L1 (PMID 30647404)

The compound results in increased expression of protein:
- MCL1 (PMID 30647404)

Interactions in context:
- [the compound co-treated with mivebresib] results in increased expression of BCL2L11 protein (PMID 30647404)
- [the compound co-treated with mivebresib] results in increased expression of CDKN1A protein (PMID 30647404)
- [the compound co-treated with mivebresib] results in decreased expression of MYC protein (PMID 30647404)
- [the compound co-treated with mivebresib] results in increased cleavage of PARP1 protein (PMID 30647404)

Effects on cell and tissue processes:
- the compound promotes the reaction [mivebresib results in increased apoptotic process], in Blood, Cell Line, Tumor (PMID 30647404)
- the compound promotes the reaction [venetoclax results in increased apoptotic process], in Blood, Cell Line, Tumor (PMID 30647404)
- the compound results in increased apoptotic process, in Blood, Cell Line, Tumor (PMID 30647404)
- mivebresib promotes the reaction [the compound results in increased apoptotic process], in Blood, Cell Line, Tumor (PMID 30647404)
- the compound inhibits the reaction [hydroquinone inhibits the reaction [navitoclax results in decreased cellular metabolic process]], in U937 Cells (PMID 35561756)
- the compound inhibits the reaction [hydroquinone inhibits the reaction [venetoclax results in decreased cellular metabolic process]], in U937 Cells (PMID 35561756)
- the compound promotes the reaction [hydroquinone promotes the reaction [WEHI-539 results in decreased cellular metabolic process]], in U937 Cells (PMID 35561756)
- the compound promotes the reaction [mivebresib results in decreased cellular metabolic process], in Erythroid Precursor Cells, Tumor Cells, Cultured (PMID 30647404)
- the compound promotes the reaction [venetoclax results in decreased cellular metabolic process], in Erythroid Precursor Cells, Tumor Cells, Cultured (PMID 30647404)
- the compound promotes the reaction [WEHI-539 results in decreased cellular metabolic process], in U937 Cells (PMID 35561756)
- the compound results in decreased cellular metabolic process, in U937 Cells (PMID 35561756)
- the compound results in decreased cellular metabolic process, in Erythroid Precursor Cells, Tumor Cells, Cultured (PMID 30647404)
- hydroquinone inhibits the reaction [the compound results in decreased cellular metabolic process], in U937 Cells (PMID 35561756)
- mivebresib promotes the reaction [the compound results in decreased cellular metabolic process], in Erythroid Precursor Cells, Tumor Cells, Cultured (PMID 30647404)
- navitoclax promotes the reaction [the compound results in decreased cellular metabolic process], in U937 Cells (PMID 35561756)
- venetoclax promotes the reaction [the compound results in decreased cellular metabolic process], in U937 Cells (PMID 35561756)
- venetoclax promotes the reaction [the compound results in decreased cellular metabolic process], in Erythroid Precursor Cells, Tumor Cells, Cultured (PMID 30647404)
- WEHI-539 promotes the reaction [the compound results in decreased cellular metabolic process], in U937 Cells (PMID 35561756)

Compound: A-1210477 (MeSH C000611392)
